Reaction: geranylgeranyl-diphosphate diphosphate-lyase (cyclizing, hydropyrene-forming)
KEGG reaction R12363

Equation:
Geranylgeranyl diphosphate <=> Hydropyrene + Diphosphate

Compounds:
* Diphosphate (C00013, H4P2O7)
* Geranylgeranyl diphosphate (C00353, C20H36O7P2)
* Hydropyrene (C22108, C20H32)

Enzymes:
* hydropyrene synthase (EC 4.2.3.201)

Orthologs:
* hydropyrene/hydropyrenol/isoelisabethatriene synthase (hps, K23530)
